L-valine biosynthesis in Nitrosospira multiformis (strain ATCC 25196 / NCIMB 11849 / C 71)

Class: Amino-acid biosynthesis

Sub-pathway: L-valine from pyruvate
Step 2 of 4: Ketol-acid reductoisomerase (NADP(+)), gene ilvC (Nmul_A0472), UniProt Q2YBU1, EC 1.1.1.86
  (2R)-2,3-dihydroxy-3-methylbutanoate + NADP(+) = (2S)-2-acetolactate + NADPH + H(+) [RHEA:22068]
  (2R,3R)-2,3-dihydroxy-3-methylpentanoate + NADP(+) = (S)-2-ethyl-2-hydroxy-3-oxobutanoate + NADPH + H(+) [RHEA:13493]
  Cofactors: Mg(2+)
  Function: Involved in the biosynthesis of branched-chain amino acids (BCAA). Catalyzes an alkyl-migration followed by a ketol-acid reduction of (S)-2-acetolactate (S2AL) to yield (R)-2,3-dihydroxy-isovalerate. In the isomerase reaction, S2AL is rearranged via a Mg-dependent methyl migration to produce 3-hydroxy-3-methyl-2-ketobutyrate (HMKB). In the reductase reaction, this 2-ketoacid undergoes a metal-dependent reduction by NADPH to yield (R)-2,3-dihydroxy-isovalerate.
  Evidence for the pathway: by sequence model
Step 3 of 4: Dihydroxy-acid dehydratase, gene ilvD (Nmul_A0346), UniProt Q2YC67, EC 4.2.1.9
  (2R)-2,3-dihydroxy-3-methylbutanoate => 3-methyl-2-oxobutanoate + H2O [RHEA:24809]
  (2R,3R)-2,3-dihydroxy-3-methylpentanoate => (S)-3-methyl-2-oxopentanoate + H2O [RHEA:27694]
  Cofactors: [2Fe-2S] cluster, Mg(2+)
  Evidence for the pathway: by sequence model
